stevioside + UDP-alpha-D-glucose = rebaudioside E + UDP + H(+)
Rhea reaction RHEA:61764

Left side:
- stevioside: CHEBI:9271; formula C38H60O18, charge 0; SMILES C=C1C[C@@]23CC[C@H]4[C@@](C)(CCC[C@@]4(C)C(=O)O[C@@H]4O[C@H](CO)[C@@H](O)[C@H](O)[C@H]4O)[C@@H]2CC[C@]1(O[C@@H]1O[C@H](CO)[C@@H](O)[C@H](O)[C@H]1O[C@@H]1O[C@H](CO)[C@@H](O)[C@H](O)[C@H]1O)C3
- UDP-alpha-D-glucose [UDP-α-D-glucose(2−)]: CHEBI:58885; formula C15H22N2O17P2, charge -2; SMILES O=c1ccn([C@@H]2O[C@H](COP(=O)([O-])OP(=O)([O-])O[C@H]3O[C@H](CO)[C@@H](O)[C@H](O)[C@H]3O)[C@@H](O)[C@H]2O)c(=O)[nH]1
Right side:
- rebaudioside E: CHEBI:145018; formula C44H70O23, charge 0; SMILES C=C1C[C@@]23CC[C@H]4[C@@](C)(CCC[C@@]4(C)C(=O)O[C@@H]4O[C@H](CO)[C@@H](O)[C@H](O)[C@H]4O[C@@H]4O[C@H](CO)[C@@H](O)[C@H](O)[C@H]4O)[C@@H]2CC[C@]1(O[C@@H]1O[C@H](CO)[C@@H](O)[C@H](O)[C@H]1O[C@@H]1O[C@H](CO)[C@@H](O)[C@H](O)[C@H]1O)C3
- UDP [UDP(3−)]: CHEBI:58223; formula C9H11N2O12P2, charge -3; SMILES O=c1ccn([C@@H]2O[C@H](COP(=O)([O-])OP(=O)([O-])[O-])[C@@H](O)[C@H]2O)c(=O)[nH]1
- H(+) [hydron]: CHEBI:15378; formula H, charge 1; SMILES [H+]
Reaction SMILES (left to right): [H][C@]12CC[C@]34CC(=C)[C@](O[C@@H]5O[C@H](CO)[C@@H](O)[C@H](O)[C@H]5O[C@@H]5O[C@H](CO)[C@@H](O)[C@H](O)[C@H]5O)(CC[C@@]3([H])[C@]1(C)CCC[C@@]2(C)C(=O)O[C@@H]1O[C@H](CO)[C@@H](O)[C@H](O)[C@H]1O)C4.O=C1C=CN([C@@H]2O[C@H](COP(=O)([O-])OP(=O)([O-])O[C@H]3O[C@H](CO)[C@@H](O)[C@H](O)[C@H]3O)[C@@H](O)[C@H]2O)C(=O)N1>>[H][C@]12CC[C@]34CC(=C)[C@](O[C@@H]5O[C@H](CO)[C@@H](O)[C@H](O)[C@H]5O[C@@H]5O[C@H](CO)[C@@H](O)[C@H](O)[C@H]5O)(CC[C@@]3([H])[C@]1(C)CCC[C@@]2(C)C(=O)O[C@@H]1O[C@H](CO)[C@@H](O)[C@H](O)[C@H]1O[C@@H]1O[C@H](CO)[C@@H](O)[C@H](O)[C@H]1O)C4.O=C1C=CN([C@@H]2O[C@H](COP(=O)([O-])OP(=O)([O-])[O-])[C@@H](O)[C@H]2O)C(=O)N1.[H+]
Status: approved, chemically balanced.

Enzymes curated in Swiss-Prot (1 proteins, 1 organisms):
- Stevia rebaudiana (Stevia) (Eupatorium rebaudianum): UGT91D2, UDP-glycosyltransferase 91D2 (B3VI56; physiological direction left-to-right; experimental; PMID:27923373)

Literature: PMID:27923373
